C-FLIP in pathologies
c-FLIP as a master regulator of immune homeostasis and disease mechanisms. Eliana Urbini, et al. Cell Death Dis. 2026 Dec;17(1). PMC13233873, F6

Multiple findings have elucidated the role of FLIP in various diseases. In the CNS, c-FLIP reduction in neurons is strongly correlated with inflammatory neuronal cell death in several pathologies. In other diseases, such as Alzheimer’s disease, pathogenic tau proteins (which form neurofibrillary tangles) induce c-FLIP overexpression in dysfunctional neurons, thereby favoring their survival and disease progression. c-FLIP is essential for protecting oligodendrocytes from inflammatory cell death that occurs in multiple sclerosis. In this context, IFN-γ triggers a protective mechanism that induces c-FLIP in these cells via NF-κB activation. Furthermore, an increase of c-FLIP in reactive astrocytes and microglial cells near injury sites has been reported, suggesting a role in brain repair, glial scar formation, and neuroinflammation. c-FLIP also regulates the survival of brain vascular endothelial cells and pericytes surrounding cerebral capillaries, which is fundamental to the integrity of the blood-brain barrier (BBB). Several pathologic stimuli (such as amyloid β) reduce c-FLIP in these cells. In multiple sclerosis, high c-FLIP in T cells and innate immune cells also contributes to neuroinflammation. In Periodontitis, butyric acid produced by Gram-negative bacteria downregulates c-FLIP expression in T cells, thereby increasing their susceptibility to cell death. Conversely, c-FLIP is upregulated in monocytes, fueling inflammation. In the context of inflammatory pathologies of the thyroid (such as Hashimoto’s thyroiditis and Graves’ disease), high c-FLIP in infiltrating inflammatory cells contributes to the establishment of chronic inflammation; whereas c-FLIP overexpression in thyrocytes (which can be promoted by the Th2 cytokines IL-4 and IL-10), protects them from inflammatory damage both directly and indirectly, driving FasRL-apoptosis in immune cells. Myocardial stressors, such as pressure overload or neurohormonal stimulation (e.g., angiotensin (AT) II), downregulate c-FLIP expression in cardiomyocytes. Decreased c-FLIP triggers pro-apoptotic and pro-fibrotic pathways, including ER stress and p38 MAPK signaling, and suppresses survival signaling pathways such as Akt/GSK3β and ERK1/2. This leads to cardiac hypertrophy and fibrosis, which can lead to heart failure and myocardial infarction. Loss of c-FLIP also favors ischemic cardiac disease by destabilising the atherosclerotic plaques. Here, c-FLIP expression is often reduced or uneven, especially in smooth muscle cells (SMCs) and endothelial cells (ECs), which display increased apoptosis. Cigarette smoke downregulates c-FLIP in bronchial epithelial cells, leading to cell death and inflammation. In established Chronic obstructive pulmonary disease (COPD), c-FLIP increases and skews the balance toward necroptosis, resulting in the release of damage-associated molecular patterns (DAMPs) and exacerbation of airway inflammation. Decreased c-FLIP expression has been reported in PBMCs of severe asthmatic patients; currently, c-FLIP promotes the differentiation of Th2 cells and sustains the survival of eosinophils, favouring allergic reactions. In patients with idiopathic pulmonary fibrosis (IPF), c-FLIP is distinctly upregulated in alveolar epithelial cells and myofibroblasts within areas of fibrosis, likely contributing to the survival of epithelial cells undergoing epithelial–mesenchymal transition (EMT) and supporting the progression of fibrosis. c-FLIP is markedly upregulated during SARS-CoV-2 infection in both infected lung epithelium, allowing enhanced viral replication, and circulating myeloid populations, which activate T3-dependent hyperinflammatory state and cytokine release syndrome (CRS). In pancreatic beta cells, the expression of c-FLIP is impaired by high glucose concentration in diabetes patients. Since high glucose also upregulates FasR, the result is the death of beta cells. A high-fat diet (HFD) leads to JNK-mediated degradation of c-FLIP in hepatocytes, resulting in increased susceptibility of hepatocytes to apoptosis and necroptosis, which in turn fuels inflammation and progression toward MASH. On the contrary, a diet rich in ω-6 fatty acids upregulates FLIP through NF-κB signaling. c-FLIP is essential for maintaining renal tubular epithelial cell (TECs) homeostasis under physiological conditions and protects them from apoptosis in several acute and chronic kidney diseases. In pathological conditions, the cytokine milieu could promote (e.g., TNF-α) or repress (e.g., IL-2) c-FLIP expression, determining the fate of TECs. c-FLIP influences the course of inflammatory bowel diseases (IBD), which is often downregulated in intestinal epithelial cells (IECs), favouring necroptosis and, consequently, inflammation. On the contrary, high c-FLIP in infiltrating T cells has been detected, rendering them resistant to FasR-mediated apoptosis and fueling inflammation. c-FLIP is not expressed in normal synovium, whereas it is present in pathologies such as osteoarthritis (OA) and rheumatoid arthritis (RA), where the compromised apoptosis contributes to increased mononuclear infiltration in cartilage and bone, as well as in the synovium. c-FLIP was significantly higher in keratinocytes from patients with psoriasis, whereas it was decreased in the basal layer of the human epidermis in idiopathic dermatitis, disrupting epidermal cytoarchitecture. Reduction in the expression of c-FLIP has been observed in multiple organs in sepsis patients, exacerbating endothelial cell (ECs) dysfunction and sepsis progression. High c-FLIP is fundamental for sustaining prolonged survival of anergic autoreactive T cells in systemic lupus erythematosus (SLE), favouring both the establishment and progression of the disease. In tumors, c-FLIP up-regulation inhibits FasR-mediated apoptosis, promoting the resistance to targeted therapies and immune evasion processes. Beyond its role as anti-apoptotic molecule in cancer cell, c-FLIP strongly enhance NF-kB, PI3K/Akt, ERK, and Wnt/β-catenin pathways to support cell survival, proliferation, and immunosuppression within the tumor microenvironment (TME). Furthermore, c-FLIP trigger angiogenic programs by up-regulating vascular endothelial growth factor (VEGF), platelet-derived growth Factor (PDGF), and stabilizing the alpha subunit of transcription factor hypoxia-inducible factor-1 (HIF-1α) under hypoxia, thus increasing VEGF. The role of c-FLIP in invasion and metastasis is context-dependent. Some tumor tissues show a reduced c-FLIP expression in comparison to normal tissues, correlating with adverse outcomes and metastasis; in other contexts, c-FLIP isoforms are enriched in cancer cells and are significantly associated with metastasis

Text mining of the figure suggests these Homo sapiens genes: IFNG, COPD, STAT3, FAS
